Organism: Homo sapiens
Source: UniProt tissue, tissue

Members (2):
BYSL, TRO

Category: Placenta from the sixth week of pregnancy